cycloheximide(in) + ATP + H2O = cycloheximide(out) + ADP + phosphate + H(+)
Rhea reaction RHEA:61936

Left side:
- cycloheximide (inside): CHEBI:27641; formula C15H23NO4, charge 0; SMILES C[C@@H]1C[C@@H]([C@H](O)CC2CC(=O)NC(=O)C2)C(=O)[C@@H](C)C1
- ATP [ATP(4−)]: CHEBI:30616; formula C10H12N5O13P3, charge -4; SMILES Nc1ncnc2c1ncn2[C@@H]1O[C@H](COP(=O)([O-])OP(=O)([O-])OP(=O)([O-])[O-])[C@@H](O)[C@H]1O
- H2O [water]: CHEBI:15377; formula H2O, charge 0; SMILES O
Right side:
- cycloheximide (outside): CHEBI:27641; formula C15H23NO4, charge 0; SMILES C[C@@H]1C[C@@H]([C@H](O)CC2CC(=O)NC(=O)C2)C(=O)[C@@H](C)C1
- ADP [ADP(3−)]: CHEBI:456216; formula C10H12N5O10P2, charge -3; SMILES Nc1ncnc2c1ncn2[C@@H]1O[C@H](COP(=O)([O-])OP(=O)([O-])[O-])[C@@H](O)[C@H]1O
- phosphate [hydrogenphosphate]: CHEBI:43474; formula HO4P, charge -2; SMILES O=P([O-])([O-])O
- H(+) [hydron]: CHEBI:15378; formula H, charge 1; SMILES [H+]
Reaction SMILES (left to right): [H][C@@]1([C@H](O)CC2CC(=O)NC(=O)C2)C[C@@H](C)C[C@H](C)C1=O.NC1=NC=NC2=C1N=CN2[C@@H]1O[C@H](COP(=O)([O-])OP(=O)([O-])OP(=O)([O-])[O-])[C@@H](O)[C@H]1O.[H]O[H]>>[H][C@@]1([C@H](O)CC2CC(=O)NC(=O)C2)C[C@@H](C)C[C@H](C)C1=O.NC1=NC=NC2=C1N=CN2[C@@H]1O[C@H](COP(=O)([O-])OP(=O)([O-])[O-])[C@@H](O)[C@H]1O.O=P([O-])([O-])O.[H+]
Status: approved, transport across a membrane, chemically balanced.

Enzymes curated in Swiss-Prot (1 proteins, 1 organisms):
- Aspergillus nidulans (strain FGSC A4 / ATCC 38163 / CBS 112.46 / NRRL 194 / M139) (Emericella nidulans): atrB, ABC multidrug transporter atrB (A0A1U8QKX8; physiological direction left-to-right; curator inference; PMID:9180695)

Literature: PMID:31501141
